MNXR153220: stearoyl-CoA 9-desaturase

Reaction: octadecanoyl-CoA (MNXM1104352) + 2 a reduced b-type cytochrome (MNXM726611) + O2 (MNXM735438) = (9Z)-octadecenoyl-CoA (MNXM1364155) + 2 an oxidized b-type cytochrome (MNXM726594) + 2 H2O (WATER)
Not balanced or not checked.
EC numbers: 1.14.19.1 (stearoyl-CoA 9-desaturase)

The same reaction in each source database:
- MetaCyc 1.14.19.1-RXN: stearoyl-CoA + 2 a ferrocytochrome b5 + dioxygen + 2 H+ => oleoyl-CoA + 2 a ferricytochrome b5 + 2 H2O
